LBP: innate immunity interactions
Curated in InnateDB. Organism: Homo sapiens.

- LBP physically associates with PRDX4 (physical association). coimmunoprecipitation, epithelial cell, embryonic kidney cell line, PMID 21988832
- LBP physically associates with PRDX4 (physical association). pull down, epithelial cell, embryonic kidney cell line, PMID 21988832